# cell division cycle-associated protein 7
KEGG ortholog K23408
Symbol: CDCA7, CDCA7L, JPO1

Diseases:
Immunodeficiency-centromeric instability-facial anomalies syndrome (H02308)

Functional classification:
KEGG Orthology (KO) > Brite Hierarchies > Protein families: genetic information processing > Transcription factors
KEGG Orthology (KO) > Brite Hierarchies > Protein families: genetic information processing > Chromosome and associated proteins
Transcription factors > Eukaryotic type > Other transcription factors > Others
Chromosome and associated proteins > Eukaryotic type > Chromatin remodeling factors > Other chromatin remodeling factors

Genes in model organisms:
Homo sapiens (human): CDCA7L, CDCA7
Mus musculus (house mouse): Cdca7l, Cdca7
Arabidopsis thaliana (thale cress): AT2G23530, AT4G37110
Rattus norvegicus (rat): Cdca7, Cdca7l
Danio rerio (zebrafish): cdca7a, cdca7l
Oryza sativa japonica (Japanese rice): 4333890, 4350744

References:
Prescott JE et al. A novel c-Myc-responsive gene, JPO1, participates in neoplastic transformation. J Biol Chem 276:48276-84 (2001) doi:10.1074/jbc.M107357200
Chen K et al. R1, a novel repressor of the human monoamine oxidase A. J Biol Chem 280:11552-9 (2005) doi:10.1074/jbc.M410033200
